Text mining of the figure suggests these Mus musculus genes: Pten, Src, ras

Caption: Working model of the PTEN regulatory network. Integrins and growth factors can separately stimulate the Ras/ERK/MAP kinase pathway or function collaboratively. Integrin receptor engagement with FN stimulates FAK, Shc and c-Src, and they activate the pathway as described (). Growth factors can activate the pathway through autophosphorylation of growth factor receptors. PTEN reduces Shc phosphorylation and its interaction with Grb2, as well as the downstream Ras/ ERK common MAP kinase pathway for integrin- and growth factor–mediated signaling, and then affects cell spreading and focal contact formation. Activated MEK1 can partially reverse the latter effects of PTEN.
Paper: Tumor Suppressor PTEN Inhibits Integrin- and Growth Factor–mediated Mitogen-activated Protein (MAP) Kinase Signaling Pathways . Jianguo Gu, et al. J Cell Biol. 1998 Nov 30;143(5):1375-1383. PMC2133067, F8
Pathway figure: Working model of the PTEN regulatory network
